Pathway figure: Therapeutic potential in cancers that are resistant to MEK and BRAF inhibitors
Paper: Targeting ERK, an Achilles' Heel of the MAPK pathway, in cancer therapy. Feifei Liu, et al. Acta Pharm Sin B. 2018 Jul;8(4):552-562. PMC6089851, F4
Possible Homo sapiens genes, matched automatically to the figure's text: KRAS, MAP2K1, HRAS, NRAS, MAP2K2, BRAF, MAPK3, MAPK1

Caption: Therapeutic potential in cancers that are resistant to MEK and BRAF inhibitors. Resistance to BRAF inhibitors can occur through various mechanisms, including activating BRAF mutations and BRAF amplification, which can be overcome by both MEK inhibitors (MEKi) and ERK inhibitors (ERKi). ERK inhibitors have the advantage to further overcome resistance to MEK inhibitors that occurs upon MEK mutation.
